YNCC0008W (SGD:S000006658)
GO-CAM causal activity model. Organism: Saccharomyces cerevisiae S288C.

Annotated activities:
- YNCC0008W has eukaryotic initiation factor eIF2 binding [direct assay: PMID 14698289]
- YNCC0008W acts in translational initiation [curator inference: PMID 9023104]
- YNCC0008W has triplet codon-amino acid adaptor activity [match to sequence model: PMID 9023104]
Other statements:
- YNCC0008W (located in cytosol) [curator inference: PMID 9023104]
- YNCC0008W (part of eukaryotic 43S preinitiation complex) [direct assay: PMID 12008673]
- YNCC0008W (part of eukaryotic 48S preinitiation complex) [direct assay: PMID 17242201]